NADH to cytochrome bo oxidase electron transfer I

Organism: Escherichia coli K-12 MG1655
Source: EcoCyc 27.1

Reaction steps:
1. NADH [in] + 5 H+ [in] + an ubiquinone <=> 4 H+ [out] + NAD+ [in] + an ubiquinol (EC 7.1.1.2; NADH-DEHYDROG-A-RXN; location: inner membrane (sensu Gram-negative Bacteria))
   enzyme: NADH:ubiquinone oxidoreductase (H+-transporting), encoded by nuoB (b2287) + nuoC (b2286) + nuoE (b2285) + nuoF (b2284) + nuoG (b2283) + nuoI (b2281) + nuoN (b2276) + nuoM (b2277) + nuoL (b2278) + nuoK (b2279) + nuoJ (b2280) + nuoH (b2282) + nuoA (b2288); cofactors: Mg2+, [2Fe-2S] iron-sulfur cluster, [4Fe-4S] iron-sulfur cluster, Ca2+, FMN; activated by K+; inhibited by La3+, myxothiazol, Zn2+ (mixed), 3-undecyl-2-hydroxyl-1,4-naphthoquinone, NAD+ (competitive), o-phenanthroline, piericidin A, capsaicin; Km NADH 5 µM; evidence: experimental, PMID 10587449, 3122832, 2679883, 8366049, 8387992, 10978175, 11997136, 15938640, 17722886, 14970214, 19061856, 19261245, 25238255. Note: The reaction is reversible in vitro [PMID 4156832], but physiologically unidirectional. The physiological electron acceptor is expected to be ubiquinone-8.  The Km for ubiquinone-2 is 2 µM [PMID 9485311], and for decylubiquinone, 10 µM [PMID 10587449].  The Ki for piericidin A is 45 nM [PMID 10587449].
2. 2 ubiquinol + 8 H+ [in] + oxygen [in] => 2 ubiquinone + 8 H+ [out] + 2 H2O [in] (EC 7.1.1.3; RXN-21817; location: inner membrane (sensu Gram-negative Bacteria))
   enzyme: ubiquinol oxidase (H+-transporting), encoded by cyoC (b0430) + cyoB (b0431) + cyoA (b0432) + cyoD (b0429); cofactors: heme b, heme o, Cu2+; activated by a phospholipid, a cardiolipin; inhibited by N,N-dimethylacetamide (noncompetitive), hydrogen sulfide, 2-n-heptyl-4-hydroxyquinoline-N-oxide, azide, aurachin C, Cd2+, Co2+, N,N-Dimethylformamide (noncompetitive), piericidin A, potassium cyanide, nitric oxide, hydroxylamine, carbon monoxide (competitive), Zn2+, formamide (noncompetitive); evidence: experimental, PMID 6365921, 2162836, 2544445, 6308657

Genes (17): nuoB, nuoC, nuoE, nuoF, nuoG, nuoI, nuoN, nuoM, nuoL, nuoK, nuoJ, nuoH, nuoA, cyoC, cyoB, cyoA, cyoD

Identifier: PWY0-1335
Pathway class: Aerobic Respiration; Electron Transfer
Evidence: experimental
References: PMID 12600193, 7045115, 6093862, 3013300, 6387427, 30361388, 8491720, 9063459, 3122832

Summary:
In the respiratory chain formed by NADH dehydrogenase I (NDH-1) and cytochrome bo oxidase the transfer of electrons from NADH to oxygen is coupled to the generation of a proton-motive force across the cytoplasmic membrane [PMID 3122832]. 

By analogy to the related enzyme from mitochondria, NDH-I is thought to function as a proton pump translocating 4H+ per NADH oxidised (2e-) [H+/e- = 2] however a lower ratio of 3H+/2e- has also been proposed [PMID 8892824, 22392981]. Cytochrome bo oxidase contributes to the PMF (H+/e-=2) through its action as a proton pump (H+/e-=1) [PMID 2544445] and through a redox loop mechanism (H+/e-=1) ([PMID 1850294] and see review by [PMID 9230919]). 

During glucose limited aerobic growth E. coli directs electron flux through both NDH-I and "NADH dehydrognease II (NDH-II) [PMID 8491720]. Electron transport from NADH to oxygen is not affected in a strain lacking NDH-I but is significantly reduced in a strain lacking NDH-II which suggests that NDH-II is used preferentially in aerobic respiration [PMID 9063459]

Cytochrome bo oxidase is expressed when levels of oxygen are high [PMID 6365921] unlike the cytochrome bd oxidase which is expressed under oxygen-limiting conditions [PMID 2172211, 8576043].
